Clasical cadherin-p120-Rho signaling pathway
KEGG network element N02012, Homo sapiens
Type: Reference

Definition
CDH == CDH -> CTNND -> ARHGAP35 -| RHOA

Steps
1. CDH (CDH1, CDH2, CDH3, CDH4, CDH5, CDH6, CDH7, CDH8, CDH9, CDH10, CDH11, CDH12, CDH13, CDH15, CDH16, CDH17, CDH18, CDH19, CDH20, CDH22, CDH23, CDH24, CDH26) forms a complex with CDH.
2. CDH activates CTNND (CTNND1, CTNND2).
3. CTNND activates ARHGAP35.
4. ARHGAP35 inhibits RHOA.

Genes
CDH1; cadherin 1 (GeneID 999)
CDH2; cadherin 2 (GeneID 1000)
CDH3; cadherin 3 (GeneID 1001)
CDH4; cadherin 4 (GeneID 1002)
CDH5; cadherin 5 (GeneID 1003)
CDH6; cadherin 6 (GeneID 1004)
CDH7; cadherin 7 (GeneID 1005)
CDH8; cadherin 8 (GeneID 1006)
CDH9; cadherin 9 (GeneID 1007)
CDH10; cadherin 10 (GeneID 1008)
CDH11; cadherin 11 (GeneID 1009)
CDH12; cadherin 12 (GeneID 1010)
CDH13; cadherin 13 (GeneID 1012)
CDH15; cadherin 15 (GeneID 1013)
CDH16; cadherin 16 (GeneID 1014)
CDH17; cadherin 17 (GeneID 1015)
CDH18; cadherin 18 (GeneID 1016)
CDH19; cadherin 19 (GeneID 28513)
CDH20; cadherin 20 (GeneID 28316)
CDH22; cadherin 22 (GeneID 64405)
CDH23; cadherin related 23 (GeneID 64072)
CDH24; cadherin 24 (GeneID 64403)
CDH26; cadherin 26 (GeneID 60437)
CTNND1; catenin delta 1 (GeneID 1500)
CTNND2; catenin delta 2 (GeneID 1501)
ARHGAP35; Rho GTPase activating protein 35 (GeneID 2909)
RHOA; ras homolog family member A (GeneID 387)

Network maps
Cadherin signaling (nt06549)

Pathways
Cadherin signaling (hsa04519)

References
Anastasiadis PZ and Reynolds AB. Regulation of Rho GTPases by p120-catenin. Curr Opin Cell Biol 13:604-10 (2001) doi:10.1016/s0955-0674(00)00258-1
